Reaction: trans-3-Octenoyl-CoA <-> trans-Oct-2-enoyl-CoA (SABIO-RK)
MetaNetX Reaction: MNXR128998
Rhea Reaction: 49855 49854 49853 49852

Rattus norvegicus: Transposing C=C Bonds (EC 5.3.3), Acadm (P08503). Source: Intrinsic isomerase activity of medium-chain acyl-CoA dehydrogenase (PMID 15850406).
  - trans-3-Octenoyl-CoA => trans-Oct-2-enoyl-CoA; recombinant; pH 7.5, 25 °C; Km(trans-3-Octenoyl-CoA) 2.2e-05 ± 6e-06 M, kcat 0.0086 ± 0.0007 s^-1, concentration(trans-3-Octenoyl-CoA) 0 to 5e-05 M, Vmax 0.0002 ± 1.667e-05 mol s^-1 g^-1, kcat/Km(trans-3-Octenoyl-CoA) 390 M^-1 s^-1
  - trans-3-Octenoyl-CoA => trans-Oct-2-enoyl-CoA; Vmax 0.0001833 ± 1.667e-05 mol s^-1 g^-1, kcat 0.0079 ± 0.0007 s^-1, Km(trans-3-Octenoyl-CoA) 3.1e-05 ± 4e-06 M, concentration(trans-3-Octenoyl-CoA) 0 to 5e-05 M, kcat/Km(trans-3-Octenoyl-CoA) 250 M^-1 s^-1
Rattus norvegicus: dodecenoyl-CoA isomerase (EC 5.3.3.8), Ehhadh (P07896). Source: Functional characterization of Delta3,Delta2-enoyl-CoA isomerases from rat liver (PMID 11781327).
  - trans-3-Octenoyl-CoA => trans-Oct-2-enoyl-CoA; tissue liver; rate law Michaelis-Menten; pH 8, 25 °C; kcat/Km(trans-3-Octenoyl-CoA) 7.1e+04 M^-1 s^-1, Km(trans-3-Octenoyl-CoA) 2.8e-05 ± 1.5e-06 M, kcat 2 ± 0.052 s^-1
Rattus norvegicus: dodecenoyl-CoA isomerase (EC 5.3.3.8), Eci1 (P23965). Source: Functional characterization of Delta3,Delta2-enoyl-CoA isomerases from rat liver (PMID 11781327).
  - trans-3-Octenoyl-CoA => trans-Oct-2-enoyl-CoA; tissue liver; rate law Michaelis-Menten; pH 8, 25 °C; kcat/Km(trans-3-Octenoyl-CoA) 1.3e+05 M^-1 s^-1, Km(trans-3-Octenoyl-CoA) 0.00019 ± 3.6e-05 M, kcat 25 ± 2.8 s^-1
Rattus norvegicus: dodecenoyl-CoA isomerase (EC 5.3.3.8), Eci2 (Q5XIC0). Source: Functional characterization of Delta3,Delta2-enoyl-CoA isomerases from rat liver (PMID 11781327).
  - trans-3-Octenoyl-CoA => trans-Oct-2-enoyl-CoA; tissue liver; rate law Michaelis-Menten; pH 8, 25 °C; kcat/Km(trans-3-Octenoyl-CoA) 1.8e+06 M^-1 s^-1, Km(trans-3-Octenoyl-CoA) 0.00012 ± 1.2e-05 M, kcat 210 ± 11 s^-1